Drug: Nitrogen (JP19/NF)
KEGG drug D00083

## Properties
* Formula: N2
* Exact mass: 28.0061
* Mol weight: 28.01

## Efficacy
* Medical gases

## Products
* NITROGEN (801576526), NITROGEN (A & B Welding Supply), NITROGEN (A-OX Welding Supply), NITROGEN (ABSOLUTE AIR LLC), NITROGEN (ADF Welding & Medical), NITROGEN (AGL Inhalation Therapy), NITROGEN (AGP LLC), NITROGEN (AIRGAS USA), NITROGEN (ALLIED GASES AND WELDING SUPPLIES), NITROGEN (ANALGESIC SERVICES), NITROGEN (Aero All Gas Company), NITROGEN (Air Liquide Large Industries U.S. LP), NITROGEN (Air Products and Chemicals), NITROGEN (Air Source Industries), NITROGEN (Airtec Gases), NITROGEN (Airweld), NITROGEN (Ali-Rob), NITROGEN (All Gas & Welding Supplies), NITROGEN (American Welding & Gas), NITROGEN (Andy-Oxy), NITROGEN (Arcet Equipment Company dba Arc3 Gases North), NITROGEN (Arkansas Welding Supply), NITROGEN (Aspen Air U.S.), NITROGEN (Atlas Welding Supply Company), NITROGEN (Atlas Welding Supply), NITROGEN (B & J Welding Supply), NITROGEN (Badger Welding Supplies), NITROGEN (Baker's Gas & Welding Supplies), NITROGEN (Big Branch Breeders Service), NITROGEN (Bill Munn Supply), NITROGEN (C & C Oxygen Company), NITROGEN (CEE-KAY SUPPLY), NITROGEN (California Tool and Welding Supply), NITROGEN (Central Welding Supply Company), NITROGEN (Central-McGowan), NITROGEN (Clinical 1 Home Medical), NITROGEN (Corrigan Propane LLC dba Blue Water Industrial Products), NITROGEN (Crumpton Welding Supply & Equipment), NITROGEN (DJB Gas Services), NITROGEN (Dale Oxygen And Acetylene Service), NITROGEN (Delille Oxygen Company), NITROGEN (Depke Welding Supplies), NITROGEN (DuPuy Oxygen & Supply Company), NITROGEN (ENCORE WELDING AND INDUSTRIAL SUPPLY LLC), NITROGEN (Earlbeck Welding Supplies), NITROGEN (FULLERTON WELDING SUPPLY), NITROGEN (FULLERTON WELDING SUPPLY), NITROGEN (Flint Welding Supply Company), NITROGEN (Fresno Oxygen & Welding Suppliers), NITROGEN (GIBBS WELDING SUPPLY), NITROGEN (Gas and Supply Carolinas), NITROGEN (Gas and Supply), NITROGEN (Geer Gas Corporation), NITROGEN (General Air Service & Supply), NITROGEN (General Cryogenic Technologies LLC), NITROGEN (General Distributing Company), NITROGEN (General Welding Supply Corp.), NITROGEN (Gilmore Liquid Air), NITROGEN (HARTMAN BROTHERS), NITROGEN (Haun Specialty Gases), NITROGEN (Haun Welding Supply), NITROGEN (Helget Gas Products), NITROGEN (Holston Gases), NITROGEN (Humphries), NITROGEN (ILMO Products Company), NITROGEN (INDUSTRIAL WELDING SUPPLY CO. OF HARVEY), NITROGEN (IWS Gas and Supply of Texas), NITROGEN (Indiana Oxygen Company), NITROGEN (Industrial Welding & Tool Supply), NITROGEN (Ineos Pigments ASU LLC), NITROGEN (Ivey Industries), NITROGEN (J & M CYLINDER GASES), NITROGEN (Jackson Welding Supply), NITROGEN (Keen Compressed Gas), NITROGEN (Lampton Welding Supply Company), NITROGEN (Linde Canada), NITROGEN (Linde Gas & Equipment), NITROGEN (Linde), NITROGEN (MITCHELL WELDING SUPPLY DBA Meritus Texas), NITROGEN (Machine & Welding Supply Company dba Arc3 Gases South), NITROGEN (Maine Oxy-Acetylene Supply Company), NITROGEN (Matheson Tri-Gas), NITROGEN (Medical-Technical Gases), NITROGEN (Messer Gas Puerto Rico), NITROGEN (Messer LLC), NITROGEN (Metro Welding Supply Corporation), NITROGEN (Minneapolis Oxygen Company), NITROGEN (Mississippi Welders Supply Company), NITROGEN (NexAir), NITROGEN (Noble Gas Solutions), NITROGEN (Norco), NITROGEN (O.E. Meyer Company), NITROGEN (Oxarc), NITROGEN (Quality Air Products), NITROGEN (ROBINSON`S INDUSTRIAL GAS & EQUIPMENT CORP.), NITROGEN (Raimy Corporation), NITROGEN (Raimy Corporation), NITROGEN (Red Ball Oxygen), NITROGEN (Richmond Oxygen Company), NITROGEN (Roberts Oxygen Company), NITROGEN (Roberts Oxygen Company), NITROGEN (Roberts Oxygen Company), NITROGEN (S. J. Smith), NITROGEN (SOUTHERN GAS AND SUPPLY), NITROGEN (SOUTHERN GAS AND SUPPLY), NITROGEN (SYOXSA), NITROGEN (South Jersey Welding Supply), NITROGEN (Southern Gas & Supply LLC), NITROGEN (Spectrum Gas Products), NITROGEN (Strate Welding Supply), NITROGEN (Super Gas), NITROGEN (Superior Welding Supply), NITROGEN (TIMS SOUTH TEXAS LLC), NITROGEN (TULSA GAS & GEAR), NITROGEN (Terry Supply Company), NITROGEN (Toll Company), NITROGEN (UCG Georgia), NITROGEN (United States Welding), NITROGEN (Victor Welding Supply Company), NITROGEN (Volunteer Welding Supply), NITROGEN (WELDERS SUPPLY COMPANY OF LOUISVILLE), NITROGEN (WEST PENN LACO), NITROGEN (WSM SUPPLIER LLC.), NITROGEN (Welders Supply Company), NITROGEN (Wesco Gas & Welding Supply), NITROGEN (Westair Gases & Equipment), NITROGEN (Wilson Products Compressed Gas), NITROGEN (Young Welding Supply), NITROGEN, REFRIGERATED (Airgas Usa)

## Classification
* Anatomical Therapeutic Chemical (ATC) classification > V VARIOUS > V03 ALL OTHER THERAPEUTIC PRODUCTS > V03A ALL OTHER THERAPEUTIC PRODUCTS > V03AN Medical gases > V03AN04 Nitrogen
* Therapeutic category of drugs in Japan > 7  Agents not mainly for therapeutic purpose > 79  Other agents not mainly for therapeutic purpose > 799  Miscellaneous > 7990  Miscellaneous
* Drugs listed in the Japanese Pharmacopoeia > Chemicals

## Comment
* Same as: C00697
* Therapeutic category: 7990
* ATC code: V03AN04
* Product: D00083<JP/US>

## Cross-references
* CAS: 7727-37-9
* PubChem: 7847151
* ChEBI: 17997
* PDB-CCD: HDZ[PDBj]
* LigandBox: D00083
* J-GLOBAL: J44.424C
